A drug

Properties
Formula: C36H41ClN8O4S
Exact mass: 716.2660
Mol weight: 717.28

Efficacy
Antiobesity (veterinary)

Targets
MTTP

Pathways of the targets
Fat digestion and absorption (hsa04975)

This drug is Mitratapide (USAN/INN).
KEGG drug D05060

Classification
Target-based classification of drugs > Not elsewhere classified > Organismal systems > Digestive system > MTTP

Comment
Management of obesity in dogs

Cross-references
CAS: 179602-65-4
PubChem: 47206787
LigandBox: D05060
